PMID:32060985 mouse
Organism: Mus musculus
Type: Gene Ontology causal activity model
Gene products: Fgfr3, Kcnq1ot1, Mir701

Activities:
1. activity of Kcnq1ot1 [PMID 32060985]
   part of: gene expression (input Mir701) [PMID 32060985]
2. miRNA binding, enabled by Kcnq1ot1 [PMID 32060985]
   input: Mir701 [PMID 32060985]
3. lncRNA binding, enabled by Mir701 [PMID 32060985]
   input: Kcnq1ot1 [PMID 32060985]
4. miRNA binding, enabled by Fgfr3 [PMID 32060985]
   input: Mir701 [PMID 32060985]
5. activity of Kcnq1ot1 [PMID 32060985]
   part of: apoptotic process involved in development (occurs in osteoblast) [PMID 32060985]
6. activity of Kcnq1ot1 [PMID 32060985]
   part of: cell migration (occurs in osteoblast) [PMID 32060985]
7. activity of Kcnq1ot1 [PMID 32060985]
   part of: osteoblast proliferation [PMID 32060985]